Synechococcus elongatus PCC 7942: enzymatic reactions outside pathways, EC 5.5

Source: SynelCyc

Reactions:
- all-trans neurosporene <=> β-zeacarotene (EC 5.5.1; RXN-8038)
   enzyme: Lycopene cyclase, beta and epsilon, encoded by crtL (SYNPCC7942_2062)
